Isopentenyl diphosphate biosynthesis via DXP pathway in Afipia carboxidovorans (strain ATCC 49405 / DSM 1227 / KCTC 32145 / OM5) (Oligotropha carboxidovorans)

Class: Isoprenoid biosynthesis

Sub-pathway: isopentenyl diphosphate from 1-deoxy-D-xylulose 5-phosphate
Step 1 of 6: 1-deoxy-D-xylulose 5-phosphate reductoisomerase, gene dxr (OCAR_5961), UniProt B6JH72, EC 1.1.1.267
  1-deoxy-D-xylulose 5-phosphate + NADPH + H(+) => 2-C-methyl-D-erythritol 4-phosphate + NADP(+) [RHEA:13717]
  Cofactors: Mg(2+), Mn(2+)
  Evidence for the pathway: by sequence model
Step 5 of 6: 4-hydroxy-3-methylbut-2-en-1-yl diphosphate synthase (flavodoxin), gene ispG (OCAR_4119), UniProt B6JA27, EC 1.17.7.3
  (2E)-4-hydroxy-3-methylbut-2-enyl diphosphate + oxidized [flavodoxin] + H2O + 2 H(+) = 2-C-methyl-D-erythritol 2,4-cyclic diphosphate + reduced [flavodoxin] [RHEA:43604]
  Cofactors: [4Fe-4S] cluster
  Evidence for the pathway: by sequence model
